Leukotriene B4
Rattus norvegicus, Comparative Toxicogenomics Database, MeSH D007975

Leukotriene B4 results in increased expression of protein:
- Itgb2, Sell (PMID 14716214)
- Muc5ac (PMID 12654629)

Leukotriene B4 results in decreased activity of protein:
- Mgst1 (PMID 9890956)

Interactions in context:
- AHR mRNA promotes the reaction [Tetrachlorodibenzodioxin results in increased chemical synthesis of Leukotriene B4] (PMID 28487374)
- [[A 78773 co-treated with Calcimycin] results in decreased activity of ALOX5 protein] which results in decreased abundance of Leukotriene B4 (PMID 11529688)
- ALOX5 protein promotes the reaction [CXCL8 protein results in increased abundance of Leukotriene B4] (PMID 8058773)
- [Calcimycin results in increased activity of and results in increased localization of ALOX5 protein] which results in increased abundance of Leukotriene B4 (PMID 9445378)
- [[CMI 392 co-treated with Calcimycin] results in decreased activity of ALOX5 protein] which results in decreased abundance of Leukotriene B4 (PMID 11529688)
- [lipopolysaccharide, Escherichia coli O111 B4 results in decreased activity of ALOX5 protein] which results in decreased abundance of Leukotriene B4 (PMID 12388339)
- [tepoxalin results in decreased activity of ALOX5 protein] inhibits the reaction [Indomethacin results in increased abundance of Leukotriene B4] (PMID 9223651)
- tetrakis(4-benzoic acid)porphyrin inhibits the reaction [[lipopolysaccharide, Escherichia coli O111 B4 results in decreased activity of ALOX5 protein] which results in decreased abundance of Leukotriene B4] (PMID 12388339)
- [Troglitazone results in decreased activity of ALOX5 protein] which results in decreased abundance of Leukotriene B4 (PMID 10694244)
- [[zileuton co-treated with Calcimycin] results in decreased activity of ALOX5 protein] which results in decreased abundance of Leukotriene B4 (PMID 11529688)
- [zileuton results in decreased activity of ALOX5 protein] inhibits the reaction [Calcimycin results in increased abundance of Leukotriene B4] (PMID 18475545)
- [zileuton results in decreased activity of ALOX5 protein] inhibits the reaction [Indomethacin results in increased abundance of Leukotriene B4] (PMID 9223651)
- [zileuton results in decreased activity of ALOX5 protein] which results in decreased abundance of Leukotriene B4 (PMID 10694244)
- [Calcimycin co-treated with CCL5 protein] results in increased secretion of Leukotriene B4 (PMID 18083043)
- Dexamethasone inhibits the reaction [[Calcimycin co-treated with CCL5 protein] results in increased secretion of Leukotriene B4] (PMID 18083043)
- Masoprocol inhibits the reaction [[Calcimycin co-treated with CCL5 protein] results in increased secretion of Leukotriene B4] (PMID 18083043)
- CXCL8 protein results in increased abundance of Leukotriene B4 (PMID 8058773)
- MK-886 inhibits the reaction [CXCL8 protein results in increased abundance of Leukotriene B4] (PMID 8058773)
- zileuton inhibits the reaction [CXCL8 protein results in increased abundance of Leukotriene B4] (PMID 8058773)
- IL13 protein results in increased abundance of Leukotriene B4 (PMID 12654629)
- zileuton inhibits the reaction [IL13 protein results in increased abundance of Leukotriene B4] (PMID 12654629)

Effects on cell and tissue processes:
- [[Tetrachlorodibenzodioxin results in increased arachidonic acid metabolic process] which results in increased leukotriene metabolic process] which results in increased abundance of Leukotriene B4, in Liver (PMID 32387183)
- Dexamethasone inhibits the reaction [Leukotriene B4 results in increased cell chemotaxis], in Myocytes, Smooth Muscle, Cells, Cultured (PMID 3606722)
- Leukotriene B4 results in increased cell chemotaxis, in Myocytes, Smooth Muscle, Cells, Cultured (PMID 3606722)
- (E)-3-((((6-(2-carboxyethenyl)-5-((8-(4-methoxyphenyl)octyl)oxy)-2-pyridinyl)methyl)thio)methyl)benzoic acid inhibits the reaction [Leukotriene B4 results in increased leukotriene signaling pathway], in Basophils, Cell Line, Tumor (PMID 10477044)
- Leukotriene B4 results in increased leukotriene signaling pathway, in Basophils, Cell Line, Tumor (PMID 10477044)
- (E)-3-((((6-(2-carboxyethenyl)-5-((8-(4-methoxyphenyl)octyl)oxy)-2-pyridinyl)methyl)thio)methyl)benzoic acid inhibits the reaction [Leukotriene B4 results in increased positive regulation of cytosolic calcium ion concentration], in Basophils, Cell Line, Tumor (PMID 10477044)
- Leukotriene B4 results in increased positive regulation of cytosolic calcium ion concentration, in Basophils, Cell Line, Tumor (PMID 10477044)
- [Tetrachlorodibenzodioxin results in increased regulation of fatty acid metabolic process] which results in increased abundance of Leukotriene B4, in Liver (PMID 28487374)
- [Tetrachlorodibenzodioxin results in increased regulation of fatty acid metabolic process] which results in increased abundance of Leukotriene B4, in Serum (PMID 28487374)
